SET: pathway-derived functional interactions
Reactome functional interaction network. Organism: Homo sapiens.

SET is acted on by [expression control] E2F1.
SET is functionally linked, without direction, to [same complex, shared input] ANP32A, ELAVL1, ESR1, MCPH1, NCAPD3, NCAPG2, NCAPH2, NUP214, SMC2, SMC4, TNFSF13, XPO1.